iEcHS_1320: Threonine and Lysine Metabolism
Organism: Escherichia coli HS
19 reactions and 19 genes.

1. Aspartate kinase, EC 2.7.2.4
   L-Aspartate + ATP ⇌ 4-Phospho-L-aspartate + ADP  (cytosol)
   Genes: thrA [EcHS_A0003] or metL [EcHS_A4174] or lysC [EcHS_A4263]

2. Aspartate-semialdehyde dehydrogenase, EC 1.2.1.11
   L-Aspartate 4-semialdehyde + NADP+ + Phosphate ⇌ 4-Phospho-L-aspartate + H+ + NADPH  (cytosol)
   Genes: asd [EcHS_A3633]

3. L-allo-threonine dehydrogenase, EC 1.1.1.381
   L-Allo-threonine + NADP+ ⇌ L-2-Amino-3-oxobutanoate + H+ + NADPH  (cytosol)
   Genes: EcHS_A1629

4. L-2-amino-3-oxobutanoate decarboxylation (spontaneous), EC 1.1.1.381
   L-2-Amino-3-oxobutanoate + H+ → Aminoacetone + CO2  (cytosol)
   Genes: none (spontaneous)

5. Aminopropanol dehydrogenase reversible, EC 2.3.1.37, 1.1.1.75
   Aminoacetone + H+ + NADH ⇌ 1-Aminopropan-2-ol + NAD+  (cytosol)
   Genes: gldA [EcHS_A4180]

6. Homoserine dehydrogenase (NADPH), EC 1.1.1.3
   L-Homoserine + NADP+ ⇌ L-Aspartate 4-semialdehyde + H+ + NADPH  (cytosol)
   Genes: metL [EcHS_A4174] or thrA [EcHS_A0003]

7. Dihydrodipicolinate synthase
   L-Aspartate 4-semialdehyde + Pyruvate → 2,3-Dihydrodipicolinate + 2 H2O + H+  (cytosol)
   Genes: dapA [EcHS_A2610]

8. Dihydrodipicolinate reductase (NADPH), EC 1.3.1.26
   2,3-Dihydrodipicolinate + H+ + NADPH → NADP+ + 2,3,4,5-Tetrahydrodipicolinate  (cytosol)
   Genes: dapB [EcHS_A0033]

9. Tetrahydrodipicolinate succinylase, EC 2.3.1.117
   H2O + Succinyl-CoA + 2,3,4,5-Tetrahydrodipicolinate → CoA + N-Succinyl-2-L-amino-6-oxoheptanedioate  (cytosol)
   Genes: dapD [EcHS_A0168]

10. Succinyldiaminopimelate transaminase, EC 2.6.1.17
   2-Oxoglutarate + N-Succinyl-LL-2,6-diaminoheptanedioate ⇌ L-Glutamate + N-Succinyl-2-L-amino-6-oxoheptanedioate  (cytosol)
   Genes: argD [EcHS_A3556]

11. Homoserine kinase, EC 2.7.1.39
   ATP + L-Homoserine → ADP + H+ + O-Phospho-L-homoserine  (cytosol)
   Genes: thrB [EcHS_A0004]

12. Threonine synthase, EC 4.2.3.1
   H2O + O-Phospho-L-homoserine → Phosphate + L-Threonine  (cytosol)
   Genes: thrC [EcHS_A0005]

13. Threonine aldolase, EC 4.1.2.5, 4.1.2.48
   L-Threonine → Acetaldehyde + Glycine  (cytosol)
   Genes: glyA [EcHS_A2704] or ltaE [EcHS_A0974]

14. Phospho-L-threonine phosphatase (periplasmic), EC 3.1.3
   H2O + L-Threonine O-3-phosphate → Phosphate + L-Threonine  (periplasm)
   Genes: aphA

15. L-allo-Threonine Aldolase
   L-Allo-threonine → Acetaldehyde + Glycine  (cytosol)
   Genes: glyA [EcHS_A2704] or ltaE [EcHS_A0974]

16. Succinyl-diaminopimelate desuccinylase, EC 3.5.1.18
   H2O + N-Succinyl-LL-2,6-diaminoheptanedioate → LL-2,6-Diaminoheptanedioate + Succinate  (cytosol)
   Genes: dapE [EcHS_A2602]

17. Diaminopimelate epimerase, EC 5.1.1.7
   LL-2,6-Diaminoheptanedioate ⇌ Meso-2,6-Diaminoheptanedioate  (cytosol)
   Genes: dapF [EcHS_A4034]

18. Diaminopimelate decarboxylase, EC 4.1.1.20
   Meso-2,6-Diaminoheptanedioate + H+ → CO2 + L-Lysine  (cytosol)
   Genes: lysA [EcHS_A2985]

19. Lysine decarboxylase, EC 4.1.1.18
   H+ + L-Lysine → 1,5-Diaminopentane + CO2  (cytosol)
   Genes: ldcC1 [EcHS_A0188]

Genes: asd, thrA, metL, lysC, gldA, EcHS_A1629, dapB, dapA, lysA, dapF, thrB, ldcC1, aphA, dapD, glyA, ltaE, thrC, dapE, argD